# References for The Amphipathic Pyranochromene Derivative (APD) Family (TC 1.D.278)

Wang, Y., G. Miao, S. Wang, and F. Zhou. (2024). Design, synthesis, and evaluation of pyranochromene derivatives as membrane targeting antibacterials against Gram-positive bacteria. Bioorg Med Chem Lett 113: 129949.